L-alpha-aminoacyl-L-histidine(out) = L-alpha-aminoacyl-L-histidine(in)
Rhea reaction RHEA:79375

Left side:
- L-alpha-aminoacyl-L-histidine [L-aminoacyl-L-histidine zwitterion] (outside): CHEBI:229967; formula C8H11N4O3R, charge 0; SMILES *[C@H]([NH3+])C(=O)N[C@@H](Cc1c[nH]cn1)C(=O)[O-]
Right side:
- L-alpha-aminoacyl-L-histidine [L-aminoacyl-L-histidine zwitterion] (inside): CHEBI:229967; formula C8H11N4O3R, charge 0; SMILES *[C@H]([NH3+])C(=O)N[C@@H](Cc1c[nH]cn1)C(=O)[O-]
Reaction SMILES (left to right): *[C@H]([NH3+])C(=O)N[C@@H](CC1=CNC=N1)C(=O)[O-]>>*[C@H]([NH3+])C(=O)N[C@@H](CC1=CNC=N1)C(=O)[O-]
Status: approved, transport across a membrane, chemically balanced.

Enzymes curated in Swiss-Prot (6 proteins, 6 organisms):
- Homo sapiens (Human): MFSD1, Lysosomal dipeptide transporter MFSD1 (Q9H3U5; experimental; PMID:38507452)
- Bos taurus (Bovine): MFSD1, Lysosomal dipeptide transporter MFSD1 (Q1JQC1; by similarity)
- Danio rerio (Zebrafish) (Brachydanio rerio): mfsd1, Lysosomal dipeptide transporter MFSD1 (Q32LQ6; by similarity)
- Gallus gallus (Chicken): MFSD1, Lysosomal dipeptide transporter MFSD1 (Q5ZIT9; by similarity)
- Mus musculus (Mouse): Mfsd1, Lysosomal dipeptide transporter MFSD1 (Q9DC37; by similarity)
- Pongo abelii (Sumatran orangutan) (Pongo pygmaeus abelii): MFSD1, Lysosomal dipeptide transporter MFSD1 (Q5R8G5; by similarity)

Literature: PMID:38507452
